Relations of Homo sapiens RPS7P1 in Comparative Toxicogenomics Database, through Pathway Commons

RPS7P1 is affected by bisphenol A [PMID 29275510].